Reaction: D-Mannose 6-phosphate <-> D-Fructose 6-phosphate (SABIO-RK)

Aeropyrum pernix: mannose-6-phosphate isomerase (EC 5.3.1.8), pgi/pmi (Q9YE01). Source: Bifunctional phosphoglucose/phosphomannose isomerases from the Archaea Aeropyrum pernix and Thermoplasma acidophilum constitute a novel enzyme family within the phosphoglucose isomerase superfamily (PMID 14551194).
  D-Mannose 6-phosphate => D-Fructose 6-phosphate; rate law Michaelis-Menten; pH 7.4, 80 °C; concentration(D-Mannose 6-phosphate) 0.0001 to 0.015 M, Km(D-Mannose 6-phosphate) 0.0011 ± 0.0003 M, Vmax 0.003483 ± 0.0003667 katal g^-1
Arabidopsis thaliana: mannose-6-phosphate isomerase (EC 5.3.1.8), PMI2 (Q9FZH5). Source: Arabidopsis phosphomannose isomerase 1, but not phosphomannose isomerase 2, is essential for ascorbic acid biosynthesis (PMID 18755683).
  D-Mannose 6-phosphate => D-Fructose 6-phosphate; rate law Michaelis-Menten; recombinant; pH 7.5, 25 °C; Vmax 0.000375 mol s^-1 g^-1, Km(D-Mannose 6-phosphate) 0.000372 ± 1.3e-05 M, concentration(D-Mannose 6-phosphate) 0 to 0.001 M
  D-Mannose 6-phosphate => D-Fructose 6-phosphate; inhibited by Cd2+; rate law Competitive inhibition; recombinant; pH 7.5, 25 °C; concentration(Cd2+) 0 to 0.001 M, Ki(Cd2+) 7.8e-06 ± 1e-06 M, concentration(D-Mannose 6-phosphate) 0 to 0.001 M
  D-Mannose 6-phosphate => D-Fructose 6-phosphate; inhibited by Zn2+; rate law Competitive inhibition; recombinant; pH 7.5, 25 °C; Ki(Zn2+) 2.1e-06 ± 2e-07 M, concentration(D-Mannose 6-phosphate) 0 to 0.001 M, concentration(Zn2+) 0 to 0.001 M
  D-Mannose 6-phosphate => D-Fructose 6-phosphate; inhibited by L-Ascorbate; rate law Competitive inhibition; recombinant; pH 7.5, 25 °C; concentration(L-Ascorbate) 0 to 0.01 M, concentration(D-Mannose 6-phosphate) 0 to 0.001 M, Ki(L-Ascorbate) 0.0014 ± 0.0001 M
Arabidopsis thaliana: mannose-6-phosphate isomerase (EC 5.3.1.8), PMI1 (Q9M884). Source: Arabidopsis phosphomannose isomerase 1, but not phosphomannose isomerase 2, is essential for ascorbic acid biosynthesis (PMID 18755683).
  D-Mannose 6-phosphate => D-Fructose 6-phosphate; rate law Michaelis-Menten; recombinant; pH 7.5, 25 °C; concentration(D-Mannose 6-phosphate) 0 to 0.001 M, Vmax 3.15e-05 mol s^-1 g^-1, Km(D-Mannose 6-phosphate) 4.13e-05 ± 4.2e-06 M
  D-Mannose 6-phosphate => D-Fructose 6-phosphate; inhibited by L-Ascorbate; rate law Competitive inhibition; recombinant; pH 7.5, 25 °C; concentration(L-Ascorbate) 0 to 0.01 M, concentration(D-Mannose 6-phosphate) 0 to 0.001 M, Ki(L-Ascorbate) 0.0011 ± 0.0001 M
  D-Mannose 6-phosphate => D-Fructose 6-phosphate; inhibited by Cd2+; rate law Competitive inhibition; recombinant; pH 7.5, 25 °C; Ki(Cd2+) 1.1e-05 ± 2.3e-06 M, concentration(D-Mannose 6-phosphate) 0 to 0.001 M, concentration(Cd2+) 0 to 0.001 M
  D-Mannose 6-phosphate => D-Fructose 6-phosphate; inhibited by Zn2+; rate law Competitive inhibition; recombinant; pH 7.5, 25 °C; concentration(D-Mannose 6-phosphate) 0 to 0.001 M, Ki(Zn2+) 3.2e-05 ± 5.1e-06 M, concentration(Zn2+) 0 to 0.001 M
Lactobacillus casei: mannose-6-phosphate isomerase (EC 5.3.1.8), A0A0S1NLA2. Source: The Extracellular Wall-Bound β-N- Acetylglucosaminidase from Lactobacillus casei Is Involved in the Metabolism of the Human Milk Oligosaccharide Lacto-N-Triose (PMID 26546429).
  D-Mannose 6-phosphate => D-Fructose 6-phosphate; Km(D-Mannose 6-phosphate) 0.00278 M, concentration(D-Mannose 6-phosphate) 0.001 to 0.01 M, Vmax 1.85e-05 mol s^-1 g^-1
Oryctolagus cuniculus: glucose-6-phosphate isomerase (EC 5.3.1.9), GPI (Q9N1E2). Source: Phosphoglucose isomerase: a ketol isomerase with aldol C2-epimerase activity (PMID 8381960).
  D-Mannose 6-phosphate => D-Fructose 6-phosphate; tissue muscle; pH 8, 30 °C; concentration(D-Mannose 6-phosphate) 0.0001 to 0.005 M, Km(D-Mannose 6-phosphate) 0.00034 ± 5e-05 M, kcat/Km(D-Mannose 6-phosphate) 129 M^-1 s^-1, kcat 0.0434 ± 0.0011 s^-1
  D-Mannose 6-phosphate => D-Fructose 6-phosphate; tissue muscle; pH 8, 30 °C; kcat/Km(D-Mannose 6-phosphate) 17 M^-1 s^-1, Km(D-Mannose 6-phosphate) 0.00033 ± 4e-05 M, concentration(D-Mannose 6-phosphate) 0.0001 to 0.005 M, kcat 0.0058 ± 0.0002 s^-1
Pseudomonas aeruginosa: mannose-6-phosphate isomerase (EC 5.3.1.8), algA (P07874). Source: Inhibition of type I and type II phosphomannose isomerases by the reaction intermediate analogue 5-phospho-D-arabinonohydroxamic acid supports a catalytic role for the metal cofactor (PMID 15005628).
  D-Mannose 6-phosphate => D-Fructose 6-phosphate; inhibited by 5-Phospho-D-arabinonohydroxamic acid; rate law Competitive inhibition; pH 7.1, 25 °C; concentration(5-Phospho-D-arabinonohydroxamic acid) 0 to 8e-07 M, Ki(5-Phospho-D-arabinonohydroxamic acid) 1.37e-07 ± 1.2e-08 M, concentration(D-Mannose 6-phosphate) 0.0004 to 0.0035 M, Km(D-Mannose 6-phosphate) 0.0025 ± 0.0002 M, unknown 1.825e+07 M^-1 s^-1
  D-Mannose 6-phosphate => D-Fructose 6-phosphate; pH 7.1, 25 °C; kcat/Km(D-Mannose 6-phosphate) 30 ± 4 M^-1 s^-1, kcat 0.076 ± 0.005 s^-1, specific enz. activity 1.55e-06 ± 1.167e-07 M s^-1, concentration(D-Mannose 6-phosphate) 0.0004 to 0.0035 M, Km(D-Mannose 6-phosphate) 0.0025 ± 0.0002 M
Pseudomonas aeruginosa: mannose-6-phosphate isomerase (EC 5.3.1.8), algA (P07874). Source: Purification and characterization of phosphomannose isomerase-guanosine diphospho-D-mannose pyrophosphorylase. A bifunctional enzyme in the alginate biosynthetic pathway of Pseudomonas aeruginosa (PMID 1846611).
  D-Mannose 6-phosphate => D-Fructose 6-phosphate; cofactor Co2+; rate law Michaelis-Menten; pH 7, 25 °C; Km(D-Mannose 6-phosphate) 0.00303 M, concentration(D-Mannose 6-phosphate) 0.0002 to 0.004 M, concentration(Co2+) 0.001 M, Vmax 1.383e-05 mol s^-1 g^-1
Pseudomonas aeruginosa: mannose-6-phosphate isomerase (EC 5.3.1.8), algA (P07874). Source: Identification of Amino Acid Residues Involved in the Activity of Phosphomannose Isomerase-Guanosine 5'-Diphospho-D-mannose Pyrophosphorylase A BIFUNCTIONAL ENZYME IN THE ALGINATE BIOSYNTHETIC PATHWAY OF PSEUDOMONAS AERUGINOSA* (PMID 8106458).
  D-Mannose 6-phosphate => D-Fructose 6-phosphate; pH 7, 25 °C; concentration(D-Mannose 6-phosphate) 0 to 0.01 M, concentration(unknown compound) 0.2 mg/ml, Vmax 6.185e-08 katal g^-1, Km(D-Mannose 6-phosphate) 0.0029 M
  D-Mannose 6-phosphate => D-Fructose 6-phosphate; Km(D-Mannose 6-phosphate) 0.0021 M, concentration(Enzyme) 0.2 mg/ml, concentration(D-Mannose 6-phosphate) 0 to 0.01 M, Vmax 8.444e-08 katal g^-1
  D-Mannose 6-phosphate => D-Fructose 6-phosphate; Km(D-Mannose 6-phosphate) 0.0063 M, Vmax 9.692e-08 katal g^-1, concentration(Enzyme) 0.2 mg/ml, concentration(D-Mannose 6-phosphate) 0 to 0.01 M
  D-Mannose 6-phosphate => D-Fructose 6-phosphate; Km(D-Mannose 6-phosphate) 0.0014 M, concentration(Enzyme) 0.2 mg/ml, concentration(D-Mannose 6-phosphate) 0 to 0.01 M, Vmax 9.629e-08 katal g^-1
  D-Mannose 6-phosphate => D-Fructose 6-phosphate; Km(D-Mannose 6-phosphate) 0.0084 M, concentration(D-Mannose 6-phosphate) 0 to 0.01 M, concentration(Enzyme) 0.2 mg/ml, Vmax 4.938e-08 katal g^-1
  D-Mannose 6-phosphate => D-Fructose 6-phosphate; concentration(Enzyme) 0.2 mg/ml, concentration(D-Mannose 6-phosphate) 0 to 0.01 M, Km(D-Mannose 6-phosphate) 0.0023 M, Vmax 5.775e-08 katal g^-1
  D-Mannose 6-phosphate => D-Fructose 6-phosphate; Km(D-Mannose 6-phosphate) 0.002 M, Vmax 5.767e-08 katal g^-1, concentration(D-Mannose 6-phosphate) 0 to 0.01 M, concentration(Enzyme) 0.2 mg/ml
  D-Mannose 6-phosphate => D-Fructose 6-phosphate; concentration(Enzyme) 0.2 mg/ml, concentration(D-Mannose 6-phosphate) 0 to 0.01 M, Km(D-Mannose 6-phosphate) 0.0018 M, Vmax 7.305e-08 katal g^-1
  D-Mannose 6-phosphate => D-Fructose 6-phosphate; concentration(Enzyme) 0.2 mg/ml, concentration(D-Mannose 6-phosphate) 0 to 0.01 M, Vmax 9.417e-06 katal g^-1, Km(D-Mannose 6-phosphate) 0.0008 M
Pyrobaculum aerophilum: mannose-6-phosphate isomerase (EC 5.3.1.8), pgi/pmi (Q8ZWV0). Source: Bifunctional phosphoglucose/phosphomannose isomerase from the hyperthermophilic archaeon Pyrobaculum aerophilum (PMID 15290326).
  D-Mannose 6-phosphate => D-Fructose 6-phosphate; rate law Michaelis-Menten; recombinant; pH 7.4, 80 °C; Km(D-Mannose 6-phosphate) 0.00049 ± 8e-05 M, Vmax 0.00195 ± 0.0001167 katal g^-1
Rattus norvegicus: mannose-6-phosphate isomerase (EC 5.3.1.8), Mpi (Q68FX1). Source: The stimulus-secretion coupling of glucose-induced insulin release: enzymes of mannose metabolism in pancreatic islets (PMID 7030220).
  D-Mannose 6-phosphate => D-Fructose 6-phosphate; tissue pancreatic islet; rate law Michaelis-Menten; pH 5.5, 37 °C; concentration(D-Mannose 6-phosphate) 0 to 0.005 M, Km(D-Mannose 6-phosphate) 0.001 M
Saccharomyces cerevisiae: mannose-6-phosphate isomerase (EC 5.3.1.8), PMI40 (P29952). Source: Inhibition of type I and type II phosphomannose isomerases by the reaction intermediate analogue 5-phospho-D-arabinonohydroxamic acid supports a catalytic role for the metal cofactor (PMID 15005628).
  D-Mannose 6-phosphate => D-Fructose 6-phosphate; pH 7.1, 25 °C; Km(D-Mannose 6-phosphate) 0.000121 ± 1.3e-05 M, concentration(D-Mannose 6-phosphate) 5e-05 to 0.002 M, kcat/Km(D-Mannose 6-phosphate) 1.65e+05 ± 3.4e+04 M^-1 s^-1, specific enz. activity 8e-06 ± 5e-07 M s^-1, kcat 20 ± 2 s^-1
  D-Mannose 6-phosphate => D-Fructose 6-phosphate; inhibited by 5-Phospho-D-arabinonohydroxamic acid; rate law Competitive inhibition; pH 7.1, 25 °C; concentration(5-Phospho-D-arabinonohydroxamic acid) 0 to 2.5e-07 M, Ki(5-Phospho-D-arabinonohydroxamic acid) 8.6e-08 ± 1.5e-08 M, unknown 1.41e+06 M^-1 s^-1, Km(D-Mannose 6-phosphate) 0.000121 ± 1.3e-05 M, concentration(D-Mannose 6-phosphate) 5e-05 to 0.002 M
Thermoplasma acidophilum: mannose-6-phosphate isomerase (EC 5.3.1.8), Ta1419 (Q9HIC2). Source: Bifunctional phosphoglucose/phosphomannose isomerases from the Archaea Aeropyrum pernix and Thermoplasma acidophilum constitute a novel enzyme family within the phosphoglucose isomerase superfamily (PMID 14551194).
  D-Mannose 6-phosphate => D-Fructose 6-phosphate; rate law Michaelis-Menten; pH 7.6, 50 °C; Vmax 0.00125 ± 5e-05 katal g^-1, concentration(D-Mannose 6-phosphate) 0.0001 to 0.015 M, Km(D-Mannose 6-phosphate) 0.00025 ± 3e-05 M